MNXR196752: 2-hydroxyeriodictyol 8C-glucoside dehydratase

Reaction: 1-(3,4-dihydroxyphenyl)-3-(3-C-glucosyl-2,4,6-trihydroxyphenyl)propane-1,3-dione + H(+) = orientin + H2O
Mass and charge balanced.
EC numbers: 4.2.1.M14

The same reaction in each source database:
- ModelSEED rxn40875 (2-hydroxyeriodictyol 8C-glucoside dehydratase): 1-(3,4-dihydroxyphenyl)-3-(3-C-glucosyl-2,4,6-trihydroxyphenyl)propane-1,3-dione = H2O + H+ + Orientin
